Relations of Homo sapiens GNB3 in PANTHER, through Pathway Commons
Pathway Commons derived these pairs by rule from the database's reactions. Any PMIDs belong to those reactions, and may not test the pair.

GNB3 catalyses a step that precedes the step catalysed by INPP5A [PMID 1333955, 1374290, 1376928, 1599430, 1644792, 1705565 and 27 more]; INPPL1 [PMID 1374684, 1381348, 2466336, 2833705, 7543144, 7624799 and 125 more].